# TPR repeat
Organism: Homo sapiens
Source: UniProt keyword, keyword

Members (166):
AIP, AIPL1, ANAPC5, ANAPC7, APPBP2, ASPH, BBS4, CABIN1, CDC16, CDC23, CDC27, CEP70, CFAP46, CFAP70, CLUH, CTR9, DELE1, DNAAF4, DNAH10, DNAH17, DNAH2, DNAJC3, DNAJC7, EDRF1, EMC2, ERCC6L, FANCG, FBXO9, FEM1A, FEM1B, FEM1C, FICD, FIS1, FKBP4, FKBP5, FKBP6, FKBP8, FKBPL, GPSM1, GPSM2, GTF3C3, IFIT1, IFIT1B, IFIT2, IFIT3, IFIT5, IFT140, IFT172, IFT56, IFT70A
IFT70B, IFT88, INTS8, KDM6A, KLC1, KLC2, KLC3, KLC4, LONRF1, LONRF2, LONRF3, LRP2BP, MAU2, MTOR, NAA15, NAA16, NAA25, NASP, NCF2, NOXA1, NPHP3, ODAD4, OGT, P3H1, P3H2, P3H3, P4HA1, P4HA2, P4HA3, PEX5, PEX5L, PPID, PPP5C, PRKDC, PRMT9, PTPN23, RANBP2, RAPSN, RGPD1, RGPD2, RGPD3, RGPD4, RGPD6, RGPD8, RMDN1, RPAP3, SGTA, SGTB, SH3TC1, SH3TC2
SKIC3, SMG7, SPAG1, SRP72, ST13, ST13P4, ST13P5, STIP1, STUB1, SUGT1, TANC1, TANC2, TMTC1, TMTC2, TMTC3, TMTC4, TOMM34, TOMM70, TONSL, TRANK1, TRAPPC12, TTC1, TTC12, TTC13, TTC14, TTC16, TTC17, TTC19, TTC21A, TTC21B, TTC22, TTC23, TTC24, TTC27, TTC28, TTC29, TTC3, TTC31, TTC32, TTC33, TTC34, TTC36, TTC38, TTC39A, TTC39B, TTC39C, TTC4, TTC41P, TTC5, TTC6
TTC7A, TTC7B, TTC8, TTC9, TTC9B, TTC9C, UNC45A, UNC45B, UTY, VPS13A, WDR19, WDTC1, ZC3H7A, ZC3H7B, ZFC3H1, ZMYND12